SdaR regulon
Pseudomonas syringae pv. tomato str. DC3000, RegPrecise 3

Biological process: Glucarate utilization; Galactarate utilization
Regulator family: GntR/Others
Regulator locus tag: PSPTOA0035
Regulog: SdaR - Pseudomonadaceae
Regulator type: Transcription factor
Size: 5 genes in 3 operons
Method: comparative genomics reconstruction; positions are relative to the first gene's start codon

Regulated operons:
- COG579-sdaP. Site: ATGTTGTCAGACAACCT at -36 (score 5.5). Genes: COG579 (PSPTO_B0042): 2-hydroxyglutarate dehydrogenase; sdaP (PSPTO_B0043): Predicted glucarate/galactarate transporter, MFS superfamily.
- COG579-sdaP. Site: AGGTTGTCAGACAACCT at -37 (score 5.9). Genes: COG579 (PSPTOA0036): 2-hydroxyglutarate dehydrogenase; sdaP (PSPTOA0037): Predicted glucarate/galactarate transporter, MFS superfamily.
- sdaR. Site: TGATTGTCTGACAACAG at -29 (score 4.3). Genes: sdaR (PSPTOA0035): Predicted regulator of D-glucarate/D-galactarate utilization, GntR family.
